ofd1 (ZFIN:ZDB-GENE-030131-5427)
GO-CAM causal activity model. Organism: Danio rerio.

Annotated activities:
- ofd1 acts causally upstream of or within convergent extension [mutant phenotype: PMID 24691443]
- ofd1 acts causally upstream of or within determination of heart left/right asymmetry [genetic interaction: PMID 21266464]
- ofd1 acts causally upstream of or within convergent extension involved in gastrulation [mutant phenotype: PMID 18971206]
- ofd1 acts causally upstream of or within epithelial cilium movement involved in determination of left/right asymmetry [mutant phenotype: PMID 18971206]
Other statements:
- ofd1 (located in centrosome) [direct assay: PMID 18971206]
- ofd1 (located in ciliary basal body) [direct assay: PMID 18971206]
- ofd1 (located in nucleus) [direct assay: PMID 18971206]